BAX (Homo sapiens): relations recorded in Comparative Toxicogenomics Database (part 2 of 2)
Pathway Commons computed the links between genes from records about chemicals. Many just mean that two genes share a chemical or a treatment in the cited papers.

BAX is affected by cajanol [PMID 20638373]; calcidiol [PMID 21542014]; calcitriol [PMID 15955619, 17570329, 21542014, 21592394, 31628941]; calcium oxalate [PMID 34333021]; calycosin-7-O-beta-D-glucoside [PMID 36812960]; calyculin a [PMID 25195822]; camalexin [PMID 23339777]; camptothecin [PMID 11279278, 15665116, 17555331, 19481069, 30581319, 30885713]; cannabidiol [PMID 27932991, 30096889, 31349651, 33244087, 34575494, 36810933 and 1 more]; cantharidin [PMID 16117893, 27113412, 33152469, 35398186]; capsaicin [PMID 16540674, 17292493, 19002586, 19331147, 20069556, 34939720]; carbamazepine [PMID 25979313]; carbidopa [PMID 34560070]; carbonyl cyanide p-trifluoromethoxyphenylhydrazone [PMID 16039398]; carboplatin [PMID 15131059, 15576332, 33002289]; carmustine [PMID 20920327]; carnosic acid [PMID 26577515, 26686574, 28918123]; carnosine [PMID 30802477]; caryophyllene [PMID 32359221, 34318533]; casticin [PMID 27862857, 29098808, 32270916]; cefalotin [PMID 15012731]; cefotaxime [PMID 15012731]; celastrol [PMID 21466843, 27374097]; celecoxib [PMID 15688368, 17342322, 17368424, 17952603]; ceramide [PMID 25195822].
BAX is affected by ceric oxide [PMID 24987704]; ceritinib [PMID 35803438]; chalcones [PMID 30576621, 32856275]; chelator [PMID 30911355]; chelidonine [PMID 25265580]; chlorambucil [PMID 11699414]; chloroacetaldehyde [PMID 25596134]; chloroquine [PMID 23151917, 27180204]; chlorothalonil [PMID 33186708, 34549778]; chlorpyrifos [PMID 27737797, 30981936, 31823260, 32800223, 33349080, 33908150 and 4 more]; chromium atom [PMID 18602874, 29115570, 31953414]; chromium(3+) trichloride [PMID 14741615]; chromium(6+) [PMID 16166740, 24530425, 29069462, 35024197]; chrysazin [PMID 21126053]; chrysin [PMID 25770930]; chrysophanol [PMID 30300626]; cidofovir anhydrous [PMID 12700662, 25596134]; ciglitazone [PMID 12065618, 15492468, 21067863]; cilnidipine [PMID 36207783]; cilostazol [PMID 16822680, 20131233, 35920412]; cimetidine [PMID 20127008]; cinnamaldehyde [PMID 15566391, 15964311]; ciprofloxacin [PMID 10741713, 11832715, 11875713, 12632069]; cisplatin [PMID 12690470, 14512787, 15496615, 15641988, 16009487, 16013042 and 84 more]; citric acid [PMID 16624386, 27021274].
BAX is affected by clavulone II [PMID 15920677]; clionasterol [PMID 14612938, 31112703]; clodronic acid [PMID 25596134]; clorgyline [PMID 35202708]; clozapine [PMID 16160616]; cobalt atom [PMID 18078969, 34157415]; cobalt dichloride [PMID 14741615, 18078969, 19714248, 21499890, 23251428, 24265542 and 2 more]; cocaine [PMID 20948987]; copper(II) chloride [PMID 21035945, 29803612]; coptisine [PMID 30472432]; cordycepin [PMID 21310227, 21933677, 28987792, 33014856]; corosolic acid [PMID 28506699]; coumarin [PMID 15964220, 32578917]; coumestrol [PMID 28986287]; crocidolite asbestos [PMID 17331233, 21570478]; crocin-1 [PMID 32886819]; cryptolepine [PMID 16120219]; crystal violet [PMID 24535435]; cucurbitacin E [PMID 27106530, 27363783]; cudraflavone B [PMID 23881456]; curcumin [PMID 17096185, 17332930, 17531121, 17671742, 18226269, 19235267 and 14 more]; cyclosporin A [PMID 20106945, 25562108, 25596134, 26884717, 32569592, 33710703 and 1 more]; cyflufenamid [PMID 35564597]; cyfluthrin [PMID 31330490, 32028016]; cypermethrin [PMID 22528246, 29945211, 32028016, 35876585].
BAX is affected by cytarabine [PMID 10200513, 16129037, 17490525]; cytochalasin B [PMID 27640744]; dactolisib [PMID 23151917]; daunorubicin [PMID 19421372, 19918366, 21720514, 26537877, 28940058]; decabromodiphenyl ether [PMID 26206603, 35950316]; deferiprone [PMID 33285147]; deguelin [PMID 26592500, 29512685]; dehydrocostus lactone [PMID 37142148]; delphinidin [PMID 15740068, 19818742, 30365941, 33955636]; deltamethrin [PMID 32800223]; demethoxycurcumin [PMID 34291863]; demethoxyfumitremorgin C [PMID 28359723]; deoxynivalenol [PMID 17166419, 19410639, 22269384, 25445755, 35090964, 35817260]; desferrioxamine B [PMID 16800926, 21742779, 33962019, 34126102, 35690295]; dexamethasone [PMID 28628672]; diallyl disulfide [PMID 17647244]; diallyl trisulfide [PMID 19823037, 23412769, 23754639, 24415872, 24460275, 31115753]; diazinon [PMID 27353299, 27920530]; dichromium trioxide [PMID 26086747]; diclofenac [PMID 18191430, 29027214]; dicrotophos [PMID 28302478]; dieckol [PMID 33051972, 36683349]; diepoxybutane [PMID 17693053, 29792945]; diethyl sulfate [PMID 23830811]; dihydroactinidiolide [PMID 33617922].
BAX is affected by diiodine [PMID 17173243]; dimethyl sulfoxide [PMID 17652743]; dimethylarsinous acid [PMID 30262279]; dioscin [PMID 22334414, 33359023]; dioxygen [PMID 24860939, 25937560, 26476374, 29690507, 33413359]; disodium selenite [PMID 16542727, 16705456, 28757135, 34520753]; disulfiram [PMID 17079463, 23033007, 24126434]; dithionite(2-) [PMID 33617922]; docosahexaenoic acid [PMID 12609832, 19015929, 28807874]; domoic acid [PMID 18293405]; dopamine [PMID 19410601]; dorsomorphin [PMID 23274516, 27188386]; doxazosin [PMID 16007219]; doxorubicin [PMID 9815696, 11291592, 12505058, 12714334, 14766674, 15131059 and 104 more]; drimenol [PMID 30935903]; ellagic acid [PMID 35179410]; ellipticine [PMID 16027529]; embelin [PMID 24694877]; emodin [PMID 27032576]; endosulfan [PMID 29705383, 36513242]; enzyme inhibitor [PMID 23301498]; epichlorohydrin [PMID 29792945]; epothilone [PMID 12517783]; eriocitrin [PMID 34724282]; erlotinib hydrochloride [PMID 29274334].
BAX is affected by esculetin [PMID 16051289, 19786087, 24995577, 26388407, 31313495]; ethanol [PMID 12003908, 19429258, 23273579, 24224909, 26033013, 27983966 and 11 more]; ethyl methanesulfonate [PMID 23649840]; etoposide [PMID 9815696, 10620629, 15131059, 16120219, 18676776, 21527772 and 4 more]; farrerol [PMID 35833306]; fenbendazole [PMID 35569513]; fenhexamid [PMID 33484789]; fenpyroximate [PMID 36933581]; ferric oxide; ferrosoferric oxide [PMID 30098274]; ferrous oxide; fisetin [PMID 26884726, 28181380, 31044527]; flavanone [PMID 22056764]; flavanones [PMID 25446852]; flavones [PMID 20674374]; fluazinam [PMID 21907236]; flumethrin [PMID 34142587]; fluoranthene [PMID 17690111]; folic acid [PMID 16361273, 27113042, 29250709, 30581319]; folpet [PMID 35564597]; formaldehyde [PMID 20347000, 23649840, 24140967, 37263556]; formononetin [PMID 23867903]; fraxetin [PMID 15996779]; fructose-1,6-diphosphate [PMID 33078453]; fulvestrant [PMID 15870704, 24835555, 33484789, 35439536].
BAX is affected by fumonisin B1 [PMID 31891755, 33905761, 35697133, 36397609]; galangin [PMID 25450235]; gallic acid [PMID 22245431, 33002289]; gamma-tocopherol [PMID 31587439]; gemcitabine [PMID 15770523, 17671697, 20523344, 21570961]; genistein [PMID 15955619, 19497411, 20219070, 33347704]; geraniol [PMID 21371438, 29745075, 30506710]; geranyl acetate [PMID 29745075]; gingerol [PMID 18030663, 19481070, 25034532, 28249781]; ginkgetin [PMID 25968939]; ginsenoside Rg1 [PMID 34783124]; glabridin [PMID 36029289]; glucoside [PMID 33422634]; glutathione [PMID 10897038, 24036456, 34904774]; glycyrrhizinic acid [PMID 35844403]; gold molecular entity [PMID 20209498]; graphene oxide [PMID 30239936, 32070776]; graphite [PMID 25446327]; hellebrigenin [PMID 24954031]; hemin [PMID 27815112]; heparin [PMID 11787776, 26677073]; hesperetin [PMID 15975156, 22142698, 25345581, 31153982, 37487865]; hexachlorocyclohexane [PMID 14688026, 18174961, 19041923]; hexadecanoic acid [PMID 15945276, 32369900, 33736254]; homocysteine [PMID 16757814, 29250709, 31885769].
BAX is affected by hydrazone [PMID 22056764, 30843494]; hydrogen peroxide [PMID 12414117, 12419474, 12672908, 15142122, 15683462, 16259763 and 45 more]; hydroquinone [PMID 27515134, 27606422, 28843007, 33771647, 33932074, 35123993 and 2 more]; hydroxamic acid [PMID 25824412]; hydroxychloroquine [PMID 12813466]; hydroxyurea [PMID 16005713, 16356682]; hyperforin [PMID 30481499, 32485087]; hypoxanthine [PMID 21396949]; icariside II [PMID 22687635]; idelalisib [PMID 31445927]; ifosfamide [PMID 25596134]; imatinib methanesulfonate [PMID 23994742]; indirubin [PMID 25789073]; indirubin-3'-monoxime [PMID 18958680]; indocyanine green [PMID 23675521]; indole-3-methanol [PMID 16082211]; indometacin [PMID 11005569, 11062132, 11532860, 19220725, 28628672, 29027214 and 1 more]; iohexol [PMID 29705293, 36207783]; iopamidol [PMID 29705293]; irinotecan [PMID 15754201]; iron molecular entity [PMID 28483490]; isocarbophos [PMID 20688129]; isoniazide [PMID 20433247, 31332904, 33121995]; isoprenaline [PMID 24286936]; isotretinoin [PMID 16109544, 16135400, 16909596, 27606422].
BAX is affected by isovitexin 8-C-beta-glucoside [PMID 21803027, 29849451, 30496626, 32749121]; ivermectin [PMID 28811376, 32959892, 34904774]; jaceosidin [PMID 27729209]; juglone [PMID 29992683, 31916655]; kaempferol [PMID 19028473]; kahweol [PMID 31306736]; kainic acid; ketamine [PMID 19001360]; ketoconazole [PMID 21542014, 31629065]; lapatinib [PMID 29387217, 32890875]; lead diacetate [PMID 17959157, 23086308, 26498409, 26542248, 26797587, 29797346 and 1 more]; lead(0) [PMID 29115570, 30738203]; leptomycin B [PMID 14592536]; leukotriene B4 [PMID 15970427]; leupeptin [PMID 16242776]; leuprolide [PMID 15965100]; lificiguat [PMID 19481069]; lignan [PMID 26620693]; linalool [PMID 26703569, 28567457]; linsidomine [PMID 16291239]; lipopolysaccharide [PMID 11805214, 16822680, 21299906, 23063943, 24561306, 24973090 and 14 more]; lipoxin A4 [PMID 23063943]; liraglutide [PMID 31173752]; lonidamine [PMID 20605902, 21889928]; lovastatin [PMID 10473109].
BAX is affected by lupeol [PMID 27235710, 30506710, 31112703]; lutein [PMID 17455471]; luteolin [PMID 21601631, 27474067, 29115570, 32268164]; luteolin 7-O-beta-D-glucoside [PMID 34165247]; madecassoside [PMID 37087747]; magnesium oxide [PMID 27920530]; malathion [PMID 30769050, 32120800, 35274200]; malvidin [PMID 15964118]; mancozeb [PMID 27235710, 35564597]; maneb [PMID 15824117, 18266926, 20964710]; masoprocol [PMID 15034932]; mebendazole [PMID 18667591]; mechlorethamine [PMID 16738803, 22285227]; medroxyprogesterone acetate [PMID 16709600]; meglumine amidotrizoate [PMID 17173243]; melamine [PMID 22915474]; melatonin [PMID 9649124, 10965999, 14690559, 15964511, 16499559, 18078454 and 8 more]; melittin [PMID 22027265, 29387245, 34375656, 37678661]; meloxicam [PMID 19709125, 35920412]; melphalan [PMID 22285227]; memantine [PMID 29226720]; menadione [PMID 25005833]; mercury dichloride [PMID 25600690, 32134168, 37172713]; meso-dihydroguaiaretic acid [PMID 37879505]; metformin [PMID 21388661, 29226720].
BAX is affected by methadone [PMID 20691259]; methamphetamine [PMID 19149911, 23820845, 26307267, 26524635, 26923100, 29467000 and 5 more]; methotrexate [PMID 18803016, 21678067, 23406595, 23792648, 23836430, 25330300 and 1 more]; methoxsalen [PMID 22796345]; methoxychlor [PMID 15525693, 24835555]; methyl 4alpha-methylergost-8,24(28)-diene-3,11-dion-26-oate [PMID 20557081]; methyl caffeate [PMID 26415618]; methyl methanesulfonate [PMID 21527772, 23649840]; methylglyoxal [PMID 26577515, 31254498, 34455488]; methylisothiazolinone [PMID 29110394]; methylmercury chloride [PMID 23179753, 26272509, 27041665, 27188386, 32061141]; methylmercury compound [PMID 20153410, 21549813, 34999165, 35373622]; methylparaben [PMID 28382686]; metiram [PMID 32800223]; metrafenone [PMID 35564597]; microcystin-LR [PMID 17654400, 18214937, 22539157, 23891578, 24594009, 25410294 and 4 more]; mifepristone [PMID 16009178, 16638347]; mitomycin C [PMID 11867586, 15120327, 18615204, 19757172, 19834285]; mitoxantrone [PMID 26537877, 28940058]; momelotinib [PMID 27470402]; mono(2-ethylhexyl) phthalate [PMID 12927354, 24706461, 26597031, 33159713, 35861251, 37286014 and 1 more]; monobenzyl phthalate [PMID 35861251]; monoethyl phthalate [PMID 35861251]; morin [PMID 28689916]; morphine [PMID 9469450, 10534122, 10809959, 12196588, 12702572, 12927789 and 3 more].
BAX is affected by morusin [PMID 33035517]; mycophenolic acid [PMID 21396949]; myricetin [PMID 15748703]; myricitrin [PMID 23639522]; myristicin [PMID 29174417]; naloxone [PMID 12927789]; naphthalene [PMID 28803881]; naringin [PMID 22847135, 28422390]; navitoclax [PMID 21652541]; neocuproine [PMID 29803612]; nerolidol [PMID 35357761]; nickel atom [PMID 23776134, 24768652, 25583101, 29115570, 31943712, 31953414 and 1 more]; nickel ferrite [PMID 21382431, 25966046]; nickel sulfate [PMID 23317420, 35499276]; niclosamide [PMID 25634333, 25988281, 26703449, 28500234, 35115509]; nicotinamide [PMID 16998810, 26712469]; nifedipine [PMID 36207783]; nimesulide [PMID 21745461]; nimodipine [PMID 17490525]; nitenpyram [PMID 35568224]; nitric oxide [PMID 10828028]; nitrogen oxide [PMID 16041517]; nitroprusside [PMID 10203697, 22178905, 23665936]; nobiletin [PMID 29687528]; nocodazole [PMID 28412508].
BAX is affected by norfloxacin [PMID 32320760]; norwogonin [PMID 32862589]; ochratoxin A [PMID 19367635, 20549612, 23208426, 24755393, 31154016, 33465424 and 5 more]; okadaic acid [PMID 18937299, 19084044]; olaparib [PMID 29567272]; oleanolic acid [PMID 26612655, 31401087, 33465424, 34364837, 37345903]; oleic acid [PMID 32369900]; oligopeptide [PMID 24875536]; oltipraz [PMID 33959992]; omacetaxine mepesuccinate [PMID 31726078]; organotin compound [PMID 32525019]; osthole [PMID 29319219, 31870840]; ouabain [PMID 17096883, 18247327, 31436044]; oxalic acid [PMID 37414240]; oxaliplatin [PMID 16227409, 19428505, 23792648, 30031110, 36812960]; oxidopamine [PMID 16480889, 21397656, 22821850, 28802652, 31176653, 32167238 and 1 more]; oxybuprocaine [PMID 27590991]; ozone [PMID 27842206, 32699268]; paclitaxel [PMID 10516758, 10822281, 11726273, 12632493, 16051289, 16168113 and 12 more]; paracetamol [PMID 11562448, 12540782, 17562736, 20355050, 20732408, 22230336 and 12 more]; paraquat [PMID 12714668, 15206577, 15824117, 18253895, 18266926, 18836921 and 24 more]; parthenolide [PMID 16024633]; pefloxacin [PMID 29275239]; penconazole [PMID 35564597]; pentane [PMID 33064461].
BAX is affected by peptide [PMID 23994092]; perfluorooctane-1-sulfonic acid [PMID 21115943, 22976841, 23562911, 24616003, 26844784, 32790152 and 4 more]; perfluorooctanoic acid [PMID 19162173, 21318169, 28219760, 32068100, 32790152, 32971237 and 4 more]; pergolide [PMID 15081873]; perifosine [PMID 15781658]; phenanthrene [PMID 28803881]; phenethyl caffeate [PMID 24289642]; phenethyl isothiocyanate [PMID 16054126]; phenylephrine [PMID 31605733]; phenylmercury acetate [PMID 26272509, 27188386]; phloroglucinol [PMID 22796323]; phorbol 13-acetate 12-myristate [PMID 15748703, 25446327]; phosphatidylcholine(1+) [PMID 21695227]; physcion [PMID 22285236]; phytosphingosine [PMID 15486061, 17237268, 36334778, 37956922]; pinostrobin [PMID 37208425, 37777166]; piperazine [PMID 28874085]; piperine [PMID 28341137, 30935902, 37244399]; platycodin D [PMID 20412017, 23236765, 24641402, 25532840]; poly(I:C) [PMID 21418039]; poly(amido amine) [PMID 19643170]; poly(ethylene glycol) [PMID 27021274]; poly(ethylene imine) [PMID 25988281, 28433809]; polyphenol [PMID 30529121]; polysaccharide [PMID 23911803].
BAX is affected by porphyrins [PMID 26468117]; potassium bromate [PMID 30559759]; proanthocyanidin [PMID 29654773]; prochloraz [PMID 31152826]; procyanidin B2 [PMID 21505870]; propofol [PMID 21786383, 28804952]; propranolol [PMID 31838054, 35738838]; propylparaben [PMID 24481588, 31306770]; prostaglandin E2 [PMID 17369862]; psoralen [PMID 31364909]; pterostilbene [PMID 20152895, 20681671, 22572619, 23313376, 24936659, 31139082]; puerarin [PMID 16055262]; puromycin [PMID 18339127]; pyrene [PMID 28803881]; pyrethrins [PMID 27939866, 34896426, 35321623, 36053783]; pyridoxine [PMID 28716455]; pyrovalerone [PMID 28578026]; pyrroles [PMID 30543781]; pyrroloquinoline quinone [PMID 24755484, 26276080]; quartz [PMID 35506645]; quercetin [PMID 12672908, 14688022, 15975156, 16049707, 16059641, 16082193 and 38 more]; quercetin 3-O-beta-D-galactopyranoside [PMID 18552516]; quercetin 4'-O-beta-D-glucopyranoside [PMID 32602595]; quinacrine [PMID 28867437]; quinazolines [PMID 21420390].
BAX is affected by raloxifene hydrochloride [PMID 16009171, 29705353]; reactive oxygen species [PMID 26884717]; rebaudioside A [PMID 31655124]; remdesivir [PMID 35417658]; retinoid [PMID 19067706]; riboflavin [PMID 12654180]; ribonucleotide; rifampicin [PMID 11958592, 12645856, 31629065]; rigosertib [PMID 22351695]; rimonabant [PMID 27932991]; rocaglamide [PMID 31433962]; roflumilast [PMID 33757793]; rotenone [PMID 17702527, 18082360, 19539006, 19723537, 19777565, 21807080 and 19 more]; rottlerin [PMID 22902833]; rubitecan [PMID 21695227]; rutin [PMID 15975156, 28811126]; ruxolitinib [PMID 30012499]; safrole [PMID 21591240]; sanguinarine [PMID 22215411, 24300172]; sappanchalcone [PMID 21963806, 32590072]; sarin [PMID 19522546]; sarpogrelate [PMID 34560070, 35202708]; scoparone [PMID 37449671]; selenocystine [PMID 35863474]; seliciclib [PMID 16230394, 16275999].
BAX is affected by sesquiterpene [PMID 18070620]; sevoflurane [PMID 33171207, 33928466, 35110470, 35174938, 35249202, 35472370]; sibutramine [PMID 27838152]; silibinin [PMID 19834285, 35158046]; silicon dioxide [PMID 20060462, 21766316, 22245848, 31082419, 33749107]; silver molecular entity [PMID 21182908, 29306025, 36073799]; simvastatin [PMID 12557325, 17901590, 20045437, 25300705]; sirolimus [PMID 11602639, 15782132, 19373661, 19922502, 29054700, 30905858 and 2 more]; sirtinol [PMID 23881456, 28851138]; sodium arsenite [PMID 11035063, 12760830, 14514659, 16166651, 17558810, 17849503 and 42 more]; sodium chromate [PMID 14971655]; sodium disulfite [PMID 33957602, 35067933]; sorafenib [PMID 16109713, 17909059, 18200035, 19366808, 36209947, 36565974]; sphingosine 1-phosphate [PMID 24399507]; staurosporine [PMID 16007140, 19552762, 35158046]; sterigmatocystin [PMID 32553934]; steviol [PMID 31655124]; stevioside [PMID 31655124]; stilbenoid [PMID 18449500]; styrene [PMID 15212811]; styrene oxide [PMID 11230554]; succinic acid [PMID 31401087]; sulfaphenazole [PMID 37414240]; sulfasalazine [PMID 12381674]; sulforaphane [PMID 17942926, 26833863, 27878984, 27993529].
BAX is affected by sulindac [PMID 11062132, 17136320]; surfactin peptide [PMID 19954742, 34850538]; syringic acid [PMID 33759321]; syringin [PMID 35580997]; tacrolimus hydrate [PMID 27606422, 35033536]; tamoxifen [PMID 17186241, 17767197, 19757172, 30153467, 31576639, 34821461]; tazarotene [PMID 16109552, 16196285]; tebuconazole [PMID 26852204, 32735800]; temozolomide [PMID 19363609, 30003979]; terazosin [PMID 12883741]; tert-butyl hydroperoxide [PMID 12419474, 15569404, 17419000, 18552516, 20510348, 23994092 and 5 more]; testosterone [PMID 18030663, 21592394, 23500659, 26492952, 27687055, 27866977 and 3 more]; tetrachloro-1,4-benzoquinone [PMID 26901245]; tetrachloroethene [PMID 12160929, 16010555]; tetrachloromethane [PMID 24973641, 25445725, 29522708, 32063085, 35202708, 36526012]; tetrahydropalmatine [PMID 20109541]; tetramethylpyrazine [PMID 26404762]; tetrathiomolybdate(2-) [PMID 37290678]; thapsigargin [PMID 20130848, 26677073, 27748814, 35028790, 35033536]; thimerosal [PMID 24942245]; thiostrepton [PMID 22321511]; thiourea [PMID 29803612]; thymidine [PMID 11570579]; thymoquinone [PMID 24289642, 29981725, 31433961, 34627931]; titanium dioxide [PMID 19486931, 20362650, 20381595, 28844848, 30098274, 30126039 and 2 more].
BAX is affected by toosendanin [PMID 23111283]; topotecan [PMID 23376119, 25667043]; tranexamic acid [PMID 19539006]; triazoles [PMID 32217108]; tricetin [PMID 31176653]; trichloroethene [PMID 12160929, 22751198, 33387578]; trichostatin A [PMID 15781658, 16010430, 19887557]; triciribine [PMID 22178905]; triclosan [PMID 24835555, 34681664]; trifluoperazine [PMID 21475906]; tris(picolinato)chromium [PMID 19376147]; troglitazone [PMID 15100737, 17143939, 20540935]; tunicamycin [PMID 17553788]; tyrphostin AG 1478 [PMID 34724321]; umbelliferone [PMID 15964220]; uridine [PMID 27374097]; ursodeoxycholic acid [PMID 17461466, 22178905]; ursolic acid [PMID 16012738, 24051192, 36587836]; usnic acid [PMID 22285236, 31715134]; valproic acid [PMID 19006566, 21771726, 25815518, 29154799, 32167238]; vanadyl sulfate [PMID 30407648]; vemurafenib [PMID 27169980]; venetoclax [PMID 30647404]; vinclozolin [PMID 31152826, 36498866]; vindesine [PMID 19757172].
BAX is affected by volatile organic compound [PMID 32699268]; vorinostat [PMID 15754201, 15781658, 15897598, 16928817, 19509267, 21652541 and 2 more]; wogonin [PMID 20570612, 21457722]; wortmannin [PMID 15142122, 15970427, 31173752]; ytterbium [PMID 19632212]; zearalenone [PMID 19541794, 35090964]; zebularine [PMID 19459041]; zerumbone [PMID 28987329]; zinc dichloride [PMID 16624386]; zinc molecular entity [PMID 24035972]; zinc oxide [PMID 24614525, 27544635]; zinc protoporphyrin [PMID 27815112]; zinc pyrithione [PMID 20151177, 21424779]; zinc sulfate [PMID 29408668]; zingerone [PMID 31476248]; zoledronic acid [PMID 19036117, 20349282, 28871336, 35587103]; zoxamide [PMID 35564597].
BAX is in a complex with BAK1; BCL2; BCL2L1; BID; G3BP1; HSPD1; MCL1; PPID; SP1; SREBF2; TP53; VDAC1; YWHAZ [PMID 16200196].